Urea degradation in Yersinia enterocolitica serotype O:8 / biotype 1B (strain NCTC 13174 / 8081)

Class: Nitrogen metabolism

Sub-pathway: CO(2) and NH(3) from urea (urease route)
Step 1 of 1: Urease subunit gamma, gene ureA (YE0951), UniProt A1JKD7, EC 3.5.1.5
  urea + 2 H2O + H(+) = hydrogencarbonate + 2 NH4(+) [RHEA:20557]
  Location: Cytoplasm
  Evidence for the pathway: by sequence model
Step 1 of 1: Urease subunit beta, gene ureB (YE0952), UniProt A1JKD8, EC 3.5.1.5
  urea + 2 H2O + H(+) = hydrogencarbonate + 2 NH4(+) [RHEA:20557]
  Location: Cytoplasm
  Evidence for the pathway: by sequence model
Step 1 of 1: Urease subunit alpha, gene ureC (YE0953), UniProt A1JKD9, EC 3.5.1.5
  urea + 2 H2O + H(+) = hydrogencarbonate + 2 NH4(+) [RHEA:20557]
  Cofactors: Ni cation
  Location: Cytoplasm
  Evidence for the pathway: by sequence model
